OptFlux repository model iTO977: Pantothenate and CoA Biosynthesis
Organism: Saccharomyces cerevisiae S288C
5 reactions and 3 genes.

reaction | equation | compartment | EC | gene rule | PMID
acyl carrier protein synthase, mitochondrial | coenzyme A_C21H36N7O16P3S → pantetheine 4'-phosphate_C11H23N2O7PS + Adenosine 3',5'-bisphosphate_C10H15N5O10P2 + 2 H(+) | mitochondrion | - | PPT2 [YPL148C] | -
poylamine oxidase | O2_O2 + N1-acetylspermine_C12H28N4O → hydrogen peroxide_H2O2 + N1-acetylspermidine_C9H21N3O + 3-aminopropanal_C3H7NO | cytoplasm | - | FMS1 [YMR020W] | -
polyamine oxidase | N1-acetylspermidine_C9H21N3O + O2_O2 → N-acetylputrescine_C6H14N2O + hydrogen peroxide_H2O2 + 3-aminopropanal_C3H7NO | cytoplasm | - | FMS1 [YMR020W] | -
poylamine oxidase | spermine_C10H26N4 + O2_O2 → hydrogen peroxide_H2O2 + spermidine_C7H19N3 + 3-aminopropanal_C3H7NO | cytoplasm | - | FMS1 [YMR020W] | -
CoA hydrolase (peroxisomal) | coenzyme A_C21H36N7O16P3S → Adenosine 3',5'-bisphosphate_C10H15N5O10P2 + Pantetheine 4'-phosphate_C11H23N2O7PS | peroxisome | - | PCD1 [YLR151C] | -